Ligand: SARAF
Organism: Homo sapiens
Protein name: Store-operated calcium entry-associated regulatory factor

Receptors in cell-cell communication lists:
1. DAG1 (Dystroglycan 1): listed by NicheNet v2